UTP6: pathway-derived functional interactions
Reactome functional interaction network. Organism: Homo sapiens.

- UTP6 is acted on by [activation, catalysis] EXOSC10, EXOSC5, MTREX, XRN2.
- UTP6 is acted on by [activation, same complex, shared input] FCF1, HEATR1, NOL11, NOL6, RPS14, RPS2, RPS6, RPS7, RPS9, RRP36, RRP7A, UTP15, UTP18, UTP4, WDR43, WDR75.
- UTP6 is acted on by [activation] BOP1, FTSJ3, NCL, NIP7, NOL12, RBM28, RPS11, RPS13, RPS15A, RPS16, RPS23, RPS24, RPS27, RPS27L, RPS28, RPS3A, RPS5, RPS8, RRP1.
- UTP6 is acted on by [catalysis] C1D, EXOSC1, EXOSC2, EXOSC3, EXOSC4, EXOSC6, EXOSC7, EXOSC8, EXOSC9, MPHOSPH6.
- UTP6 is functionally linked, without direction, to [same complex] BMS1, DCAF13, DDX47, DDX49, DDX52, DHX37, EMG1, FBL, IMP3, IMP4, KRR1, MPHOSPH10, NOC4L, NOP14, NOP56, NOP58, PDCD11, PWP2, RCL1, RRP9, SNU13, TBL3, UTP11, UTP14A, UTP20, UTP25, UTP3, WDR3, WDR36, WDR46.